MNXR205680: reaction in the MetaNetX namespace

Reaction: CMP (MNXM1103302) + 1-alkyl 2-acylglycerol 3-phosphoethanolamine (MNXM1563903) + H(+) (MNXM1) = CDP-ethanolamine (MNXM1103456) + 1-alkyl 2-acylglycerol (MNXM1563900)
Mass and charge balanced.
Compounds:
- CMP (MNXM1103302; chebi:60377), C9H12N3O8P, charge -2, SMILES NC1=NC(=O)N([C@@H]2O[C@H](COP(=O)([O-])[O-])[C@@H](O)[C@H]2O)C=C1
- 1-alkyl 2-acylglycerol 3-phosphoethanolamine (MNXM1563903; vmhM:ak2gpe_hs), C6H12NO7P*2, charge 0, SMILES [*]OC[C@H](COP(=O)(O)OCCN)OC([*])=O
- H(+) (MNXM1; mnx:PROTON), H, charge 1, SMILES [H+]
- CDP-ethanolamine (MNXM1103456; chebi:57876), C11H19N4O11P2, charge -1, SMILES NC1=NC(=O)N([C@@H]2O[C@H](COP(=O)([O-])OP(=O)([O-])OCC[NH3+])[C@@H](O)[C@H]2O)C=C1
- 1-alkyl 2-acylglycerol (MNXM1563900; vmhM:ak2g_hs), C4H6O4*2, charge 0, SMILES [*]OC[C@H](CO)OC([*])=O

The same reaction in each source database:
- VMH HMR_7599: 1-alkyl 2-acylglycerol + CDP-ethanolamine(1-) => CMP + 1-alkyl 2-acylglycerol 3-phosphoethanolamine
